Cnbpl1 (MGI:MGI:88432)
GO-CAM causal activity model. Organism: Mus musculus.

Other statements:
- Cnbpl1 (located in not nucleus) [direct assay: PMID 7896269]